NPAT
Type: protein
Organism: Homo sapiens
Identifier: Q14207
Protein name: Protein NPAT

Curated causal relations that act on it:
CDK2 (Cyclin-dependent kinase 2) up-regulates NPAT by phosphorylation at Thr1270 (SDLPVPRtPGSGAGE), Thr1350 (ISRTTSAtPLKDNTQ).
  Evidence (PMID 10995387; Homo sapiens): Importantly, mutation of cdk2 phosphorylation sites to alanine abrogates the ability of p220 to activate the histone h2b promoter.